# 2-C-methyl-D-erythritol 4-phosphate cytidylyltransferase
KEGG ortholog K00991
Symbol: ispD
EC: 2.7.7.60

[Reactions catalysed]
* 2-C-Methyl-D-erythritol 4-phosphate + CTP <=> 4-(Cytidine 5'-diphospho)-2-C-methyl-D-erythritol + Diphosphate (R05633)

[Pathways]
* Terpenoid backbone biosynthesis (map00900)
* Metabolic pathways (map01100)
* Biosynthesis of secondary metabolites (map01110)

[Modules]
* C5 isoprenoid biosynthesis, non-mevalonate pathway (M00096)

[Functional classification]
* Enzymes > 2. Transferases > 2.7  Transferring phosphorus-containing groups > 2.7.7  Nucleotidyltransferases > 2.7.7.60  2-C-methyl-D-erythritol 4-phosphate cytidylyltransferase

[Genes in model organisms]
* Arabidopsis thaliana (thale cress): ISPD
* Escherichia coli K-12 MG1655: ispD
* Bacillus subtilis subsp. subtilis 168: ispD
* Oryza sativa japonica (Japanese rice): CMS
* Mycobacterium tuberculosis H37Rv: ispD
* Pseudomonas aeruginosa PAO1: ygbP
* Synechocystis sp. PCC 6803: slr0951

[Cross-references]
* COG: COG1211
* GO: 0008699

[References]
* Rohdich F et al. Cytidine 5'-triphosphate-dependent biosynthesis of isoprenoids: YgbP protein of Escherichia coli catalyzes the formation of 4-diphosphocytidyl-2-C-methylerythritol. Proc Natl Acad Sci U S A 96:11758-63 (1999) doi:10.1073/pnas.96.21.11758
* Rohdich F et al. Biosynthesis of terpenoids: 4-diphosphocytidyl-2C-methyl-D-erythritol synthase of Arabidopsis thaliana. Proc Natl Acad Sci U S A 97:6451-6 (2000) doi:10.1073/pnas.97.12.6451
